A compound

## Properties
  Formula: C31H33N3O6S
  Exact mass: 575.209
  Mol weight: 575.6752

The compound described above: Zafirlukast
KEGG compound C07206

## Comment
  Same as: D00411

## Cross-references
  CAS: 107753-78-6
  PubChem: 9415
  ChEBI: 10100
  PDB-CCD: ZLK[PDBj]
  NIKKAJI: J322.324H
